Benzophenanthridines
organism not stated, Comparative Toxicogenomics Database, MeSH D053119

Interactions in context:
- Benzophenanthridines analog binds to and results in increased activity of AHR protein (PMID 22120849)
